2-hydroxy-4-nitrophenolate (Homo sapiens): relations recorded in Recon X
These relations were computed from reaction records, so a cited paper may support only one of the underlying steps.

2-hydroxy-4-nitrophenolate is produced from 4-nitrophenolate [PMID 3233219, 15579107].